A drug

## Properties
- Formula: C34H38N3O7P
- Exact mass: 631.2447
- Mol weight: 631.65

## Efficacy
- Antihypertensive, Vasodilator, Calcium channel blocker

## Targets
- CACNA1-L

## Pathways of the targets
- Calcium signaling pathway (hsa04020)
- Cardiac muscle contraction (hsa04260)
- Adrenergic signaling in cardiomyocytes (hsa04261)
- Vascular smooth muscle contraction (hsa04270)

## Class
- Cardiovascular agent
- DG01575  Calcium channel blocker
- DG01496  Calcium channel L type blocker
- DG01573  Calcium channel T type blocker
- DG03231  Antihypertensive
- DG01928  Dihydropyridine calcium channel blocker

The drug described above: Efonidipine (INN)
KEGG drug D07886

## Classification
- Drug groups > Cardiovascular agent > DG01575  Calcium channel blocker > DG01496  Calcium channel L type blocker > DG01382  Efonidipine
- Drug groups > Cardiovascular agent > DG01575  Calcium channel blocker > DG01573  Calcium channel T type blocker > DG01382  Efonidipine
- Drug groups > Cardiovascular agent > DG03231  Antihypertensive > DG01928  Dihydropyridine calcium channel blocker > DG01382  Efonidipine
- Target-based classification of drugs > Ion channels > Voltage-gated ion channels > Calcium channels > CACNA1-L

## Comment
- Dihydropyridine derivative
- Chemical structure group: DG01382
- Product (DG01382): D01604<JP>

## Cross-references
- CAS: 111011-63-3
- PubChem: 96024582
- ChEBI: 135859
- LigandBox: D07886
- J-GLOBAL: J364.459F
